Phosphatidylethanolamine biosynthesis in Desulfitobacterium hafniense (strain DSM 10664 / DCB-2)

Class: Phospholipid metabolism

Sub-pathway: phosphatidylethanolamine from CDP-diacylglycerol
Step 2 of 2: Phosphatidylserine decarboxylase proenzyme, gene psd (Dhaf_3539), UniProt B8FQ96, EC 4.1.1.65
  a 1,2-diacyl-sn-glycero-3-phospho-L-serine + H(+) = a 1,2-diacyl-sn-glycero-3-phosphoethanolamine + CO2 [RHEA:20828]
  Cofactors: pyruvate
  Location: Cell membrane; Peripheral membrane protein
  Function: Catalyzes the formation of phosphatidylethanolamine (PtdEtn) from phosphatidylserine (PtdSer).
  Evidence for the pathway: by sequence model
